Pathway figure: Selection of T cells to be produced (repertoire selection) by ganglioside selection
Paper: CD4 and CD8 T cells require different membrane gangliosides for activation. Masakazu Nagafuku, et al. Proc Natl Acad Sci U S A. 2012 Feb 7;109(6):E336-E342. PMC3277553, F1
Text mining of the figure suggests these Homo sapiens genes: CD8A, TRD, TRA, TRB, TRG, CD4, TNFRSF10B, ETFA, CD8B

Caption: Selection of T cells to be produced (repertoire selection) by ganglioside selection. (A) The core biosynthetic pathway of gangliosides. Staining by CTx-B detects not only GM1a ganglioside but also extended-GM1b. (B) Distinct difference of lipid rafts in individual T-cell subsets. The repertoire selection from immature thymocytes to mature T-cell subpopulations is accompanied by selective ganglioside expression. Analysis confirms that CD4+ T cells dominantly express a-series gangliosides due to up-regulation (increased expression) of GM3S genes. Meanwhile, CD8+ T cells carry o-series gangliosides due to down-regulation (decreased expression) of GM3S genes and up-regulation of GM2/GD2S expression. This result suggests that each T-cell subset has unique rafts composed of different ganglioside types and that these rafts provide distinct functions following stimulation of T cells via their receptors (TCRs). This ganglioside selection process may be indispensable in the formation of distinct and functional lipid rafts in mature T cells.
